Data on one enzyme class from the literature (BRENDA)
Natural substrates and products in Lactiplantibacillus plantarum: [LarE]-L-cysteine + pyridin-1-ium-3,5-dicarboxylate mononucleotide + ATP -> [LarE]-dehydroalanine + pyridin-1-ium-3-carboxylate-5-thiocarboxylate mononucleotide + AMP + diphosphate (overall reaction) [Desguin 2016]; [LarE]-L-cysteine + pyridin-1-ium-3-carboxylate-5-thiocarboxylate mononucleotide + ATP -> [LarE]-dehydroalanine + pyridin-1-ium-3,5-bisthiocarboxylate mononucleotide + AMP + diphosphate (overall reaction) [Desguin 2016]; the enzyme activates the lactate racemase LarA [Desguin 2014]; [LarE]-L-cysteine + pyridin-1-ium-3,5-dicarboxylate mononucleotide + ATP -> [LarE]-dehydroalanine + pyridin-1-ium-3-carboxylate-5-thiocarboxylate mononucleotide + AMP + diphosphate [Fellner 2017]; [LarE]-L-cysteine + pyridin-1-ium-3-carboxylate-5-thiocarboxylate mononucleotide + ATP -> [LarE]-dehydroalanine + pyridin-1-ium-3,5-bisthiocarboxylate mononucleotide + AMP + diphosphate [Fellner 2017]
Cofactors in Lactiplantibacillus plantarum: ATP [Desguin 2016, Desguin 2014, Fellner 2017]
Metals and ions in Lactiplantibacillus plantarum: Mg2+ (required in form of Mg-ATP) [Desguin 2016, Desguin 2014, Fellner 2017]; Ni2+ (the enzyme contains 0.8 mol Ni2+ mol protein-1) [Desguin 2014]
Function in Lactiplantibacillus plantarum: metabolism (the enzyme, LarE, when expressed in the presence of the other two other accessory proteins LarB and LarC, is able to activate the LarA apoprotein in vitro) [Desguin 2017]; metabolism (the enzyme is required in the lactate racemase system) [Desguin 2014]
Variants in Lactiplantibacillus plantarum: D30A (inactive) [Fellner 2017]
Subunits in Lactiplantibacillus plantarum: x * 31550, calculated from amino acid sequence [Desguin 2016]
Crystal structure in Lactiplantibacillus plantarum: hanging drop vapor diffusion method, using 105 mM ammonium sulfate, 50 mM bis-Tris pH 6.5, 37.5 % (v/v) pentaerythritol ethoxylate [Fellner 2017]
Cloning in Lactiplantibacillus plantarum: expressed in Lactococcus lactis [Desguin 2016]; expressed in Lactococcus lactis and Escherichia coli Arctic-Express (DE3) cells [Fellner 2017]
Purification in Lactiplantibacillus plantarum: Strep-Tactin column chromatography, and Superdex 200 gel filtration [Desguin 2016]; Strep-tactin column chromatography and Superdex 200 gel filtration [Desguin 2014, Fellner 2017]
Natural substrates and products in Lactiplantibacillus plantarum ATCC BAA-793: [LarE]-L-cysteine + pyridin-1-ium-3,5-dicarboxylate mononucleotide + ATP -> [LarE]-dehydroalanine + pyridin-1-ium-3-carboxylate-5-thiocarboxylate mononucleotide + AMP + diphosphate [Fellner 2017]; [LarE]-L-cysteine + pyridin-1-ium-3-carboxylate-5-thiocarboxylate mononucleotide + ATP -> [LarE]-dehydroalanine + pyridin-1-ium-3,5-bisthiocarboxylate mononucleotide + AMP + diphosphate [Fellner 2017]
Natural substrates and products in Lactiplantibacillus plantarum NCIMB 8826: the enzyme activates the lactate racemase LarA [Desguin 2014]

Enzyme: EC 4.4.1.37: pyridinium-3,5-bisthiocarboxylic acid mononucleotide synthase.
MetaCyc pathways: lactate racemase nickel cofactor biosynthesis
Protein in Lactiplantibacillus plantarum: studied in [Desguin 2016, Desguin 2017, Desguin 2014]; larE (F9UST4) [Fellner 2017]
Names used in Lactiplantibacillus plantarum: LarE [Desguin 2016, Desguin 2017, Desguin 2014, Fellner 2017]
Protein in Lactiplantibacillus plantarum ATCC BAA-793: larE (F9UST4) [Fellner 2017]
Protein in Lactiplantibacillus plantarum NCIMB 8826: studied in [Desguin 2014]

References:
[Desguin 2016] Desguin, B.; Soumillion, P.; Hols, P.; Hausinger, R. Nickel-pincer cofactor biosynthesis involves LarB-catalyzed pyridinium carboxylation and LarE-dependent sacrificial sulfur insertion (2016), Proc. Natl. Acad. Sci. USA, 113, 5598-5603 .
[Desguin 2017] Desguin, B.; Soumillion, P.; Hols, P.; Hu, J.; Hausinger, R. Lactate racemase and its niacin-derived, covalently-tethered, nickel cofactor (2017), RSC Metallobiol., 2017, 220-236 .
[Desguin 2014] Desguin, B.; Goffin, P.; Viaene, E.; Kleerebezem, M.; Martin-Diaconescu, V.; Maroney, M.J.; Declercq, J.P.; Soumillion, P.; Hols, P. Lactate racemase is a nickel-dependent enzyme activated by a widespread maturation system (2014), Nat. Commun., 5 , 3615 .
[Fellner 2017] Fellner, M.; Desguin, B.; Hausinger, R.; Hu, J. Structural insights into the catalytic mechanism of a sacrificial sulfur insertase of the N-type ATP pyrophosphatase family, LarE (2017), Proc. Natl. Acad. Sci. USA, 114, 9074-9079 .